Pathway figure: Lipoic acid synthesis and scavenging in E
Paper: Development and retention of a primordial moonlighting pathway of protein modification in the absence of selection presents a puzzle. Xinyun Cao, et al. Proc Natl Acad Sci U S A. 2018 Jan 23;115(4):647-655. PMC5789953, F1
Text mining of the figure suggests these Homo sapiens genes: LIPA, LIPB, LIPM, LIPI

Caption: Lipoic acid synthesis and scavenging in E. coli and B. subtilis. (A) The E. coli lipoic acid synthetic pathway requires only two proteins, LipB and LipA. The LipB octanoyl-ACP transferase transfers the octanoyl moiety from the fatty acid biosynthetic intermediate, octanoyl-ACP, to both OADH LDs and GcvH, where LipA-catalyzed sulfur insertion converts the octanoyl moiety to lipoate. (B) The B. subtilis lipoic acid synthetic pathway requires four proteins (three enzymes plus the GcvH protein, on which lipoate is assembled and donated to the OADH proteins) rather than the two enzymes of the simpler E. coli pathway (A). Like E. coli, B. subtilis has the LipA sulfur insertion enzyme and an octanoyl transferase, LipM, although LipM is an isozyme rather than a homolog of the E. coli LipB octanoyl transferase. The octanoylated GcvH then becomes a substrate for LipA-catalyzed sulfur insertion at carbons 6 and 8, as in A. The lipoyl moiety is then relayed from GcvH to the OADH subunits by an amidotransferase called LipL. (C) Both bacteria scavenge lipoate from the medium by use of the reaction shown for the E. coli lipoate ligase, LplA. The B. subtilis ligase is LplJ (). The ligases (which are 33% identical) are required for lipoate supplementation of strains blocked in lipoic acid synthesis. E. coli LplA efficiently lipoylates both its cognate GcvH and the OADH domains (), whereas in B. subtilis GcvH is a much better substrate for LplJ than are the OADH proteins ().
